plxna4 (ZFIN:ZDB-GENE-030131-4663)
Organism: Danio rerio
Type: Gene Ontology causal activity model

Annotated activities:
- plxna4 acts causally upstream of or within axonal defasciculation [genetic interaction: PMID 15229183]
- plxna4 acts causally upstream of or within axon guidance [genetic interaction: PMID 15229183]
- plxna4 acts causally upstream of or within morphogenesis of a branching structure [mutant phenotype: PMID 15229183]
Other statements:
- plxna4 (located in membrane) [sequence similarity: PMID 15229183]